Pathway figure: Keratin degradation by O
Paper: Proteolytic and non-proteolytic mechanisms of keratin degradation in Onygena corvina revealed by a proteogenomic approach. Siddhi Pavale, et al. Appl Environ Microbiol. 2025 Dec;91(12). PMC12724343, F5

Caption: Overview of keratin degradation by O. corvina. Model for the degradation of keratin-rich substrates, such as feather and wool meal, by O. corvina, based on detected enzymes. Proteolysis involves the action of endo-proteases, exo-proteases, and proteases with TMD. Destabilization of keratin includes mechanical keratinolysis (cell wall-modifying enzymes), removal of post-translational modifications (PTMs) (phosphatases), and removal of covalent bonds (glutamyl transpeptidase, thioredoxin, and oxidoreductases). Heat maps above and below the proteins represent log2 LFQ intensities for proteins detected in feather (left) and/or wool (right) secretomes at days 1, 2, and 3. Table S3 lists the label-free quantification (LFQ) values for all the shown proteins. The figure shows proteases detected across all substrates (Cluster I, Fig. 3), those specific to keratin-rich substrates (Cluster II), those enriched on feather meal (Cluster V, except G054750.1 and G047530.1) or wool meal (Cluster III), and those with predicted TMDs. The MEROPS-based peptidase family classification is shown for each protease. Protein identifiers for proteases in Clusters I and II are shown in black (with underlining for Cluster I). Identifiers for proteins in Clusters III and V appear in blue and brown, respectively, while those with TMDs are marked with an asterisk (*). Detected enzymes likely involved in keratin destabilization include enzymes contributing to mechanical keratinolysis (G018830.1, G067960.1, G031500.1, G053460.1, G069490.1, G069460.1), phosphatases for removal of post-translational modifications (G021520.1, G024230.1, G028870.1), thioredoxin and oxidoreductases potentially involved in modifying disulfide bridges (G022420.1; G007160.1, G061900.1, G064740.1, G014960.1) and a T3 family gamma-glutamyl transpeptidase (G054730.1) involved in breaking iso-peptide bonds. The yellow “P” symbols indicate phosphate groups; CWI denotes cell wall integrity; WSC refers to mechanosensing domains characteristic of proteins involved in the CWI pathway. Note that, while this figure captures the information derived from the combined wool and feather secretomes, these two substrates are different and likely require slightly different enzyme machineries
